Cav1 (MGI:MGI:102709)
Organism: Mus musculus
Type: Gene Ontology causal activity model

Annotated activities:
- Cav1 has identical protein binding; input Cav1 [physical interaction: PMID 8552590]
- Cav1 acts causally upstream of or within endocytosis [author statement supported by traceable reference: PMID 10373486]
- Cav1 acts causally upstream of or within lipid storage (occurs in abdominal fat pad) [mutant phenotype: PMID 11884617]
- Cav1 acts causally upstream of or within mammary gland development [mutant phenotype: PMID 12388746]
- Cav1 acts causally upstream of or within negative regulation of cell population proliferation [mutant phenotype: PMID 12388077, PMID 17202321]
- Cav1 acts causally upstream of or within negative regulation of nitric-oxide synthase activity (input Nos3) [mutant phenotype: PMID 16380094]
- Cav1 acts causally upstream of or within negative regulation of cytokine-mediated signaling pathway [mutant phenotype: PMID 12388746]
- Cav1 acts causally upstream of or within response to estrogen (occurs in epithelial cell; occurs in mammary gland) [direct assay: PMID 12388746]
- Cav1 acts causally upstream of or within negative regulation of nitric oxide biosynthetic process [mutant phenotype: PMID 12388077]
- Cav1 acts causally upstream of or within positive regulation of vasoconstriction [mutant phenotype: PMID 11884617]
- Cav1 acts causally upstream of or within caveola assembly (occurs in lung) [direct assay: PMID 11884617]
- Cav1 acts causally upstream of or within regulation of smooth muscle contraction [mutant phenotype: PMID 16782699, PMID 17098833]
- Cav1 acts causally upstream of or within negative regulation of receptor signaling pathway via JAK-STAT [mutant phenotype: PMID 12388746]
- Cav1 acts causally upstream of or within regulation of fatty acid metabolic process [mutant phenotype: PMID 11884617]
- Cav1 acts causally upstream of or within lipid storage (occurs in mammary gland) [mutant phenotype: PMID 11884617]
- Cav1 acts causally upstream of or within negative regulation of epithelial cell differentiation (occurs in mammary gland epithelium) [mutant phenotype: PMID 12388746]
- Cav1 acts causally upstream of or within cholesterol homeostasis [mutant phenotype: PMID 16603689]
- Cav1 acts causally upstream of or within triglyceride metabolic process [mutant phenotype: PMID 11884617]
- Cav1 acts causally upstream of or within negative regulation of epithelial cell differentiation (occurs in mammary gland alveolus) [mutant phenotype: PMID 12388746]
- Cav1 acts causally upstream of or within negative regulation of signal transduction [direct assay: PMID 9685399]
- Cav1 acts causally upstream of or within skeletal muscle tissue development (results in development of skeletal muscle tissue) [mutant phenotype: PMID 17200204]
- Cav1 acts causally upstream of or within positive regulation of catalytic activity (input Mmp2) [mutant phenotype: PMID 17349656]
- Cav1 acts causally upstream of or within caveola assembly (occurs in blood vessel endothelial cell; occurs in blood vessel) [mutant phenotype: PMID 12759260]
- Cav1 acts causally upstream of or within basement membrane organization [mutant phenotype: PMID 11884617]
- Cav1 acts causally upstream of or within negative regulation of MAPK cascade [mutant phenotype: PMID 12388746]
- Cav1 acts causally upstream of or within calcium ion transport (occurs in blood vessel endothelium; occurs in blood vessel endothelial cell) [mutant phenotype: PMID 17416589]
- Cav1 acts causally upstream of or within membrane depolarization (occurs in cerebral artery; occurs in smooth muscle cell) [mutant phenotype: PMID 17098833]
- Cav1 acts causally upstream of or within response to estrogen [sequence orthology: PMID 12388746]
- Cav1 acts causally upstream of or within angiogenesis [genetic interaction: PMID 12759260]
- Cav1 acts causally upstream of or within cellular response to transforming growth factor beta stimulus [mutant phenotype: PMID 21829547]
- Cav1 acts causally upstream of or within mammary gland development (results in development of mammary gland alveolus) [mutant phenotype: PMID 12388746]
- Cav1 acts causally upstream of or within intracellular nitric oxide homeostasis [mutant phenotype: PMID 12177436]
- Cav1 acts causally upstream of or within response to hypoxia (occurs in leg blood vessel) [mutant phenotype: PMID 16601228]
- Cav1 acts causally upstream of or within regulation of the force of heart contraction by chemical signal [genetic interaction: PMID 18951881]
- Cav1 acts causally upstream of or within negative regulation of MAPK cascade (occurs in heart; occurs in fibroblast) [mutant phenotype: PMID 12388077]
- Cav1 acts causally upstream of or within negative regulation of nitric-oxide synthase activity [mutant phenotype: PMID 18951881]
- Cav1 acts causally upstream of or within mammary gland development (results in development of mammary gland epithelium) [mutant phenotype: PMID 12388746]
- Cav1 acts causally upstream of or within negative regulation of tyrosine phosphorylation of STAT protein [direct assay, mutant phenotype: PMID 12388746]
- Cav1 acts causally upstream of or within intracellular protein localization [mutant phenotype: PMID 17416589]
- Cav1 acts causally upstream of or within mammary gland involution [mutant phenotype: PMID 12388746]
- Cav1 acts causally upstream of or within regulation of peptidase activity (input Mmp2) [mutant phenotype: PMID 17349656]
- Cav1 acts causally upstream of or within intracellular calcium ion homeostasis (occurs in cerebral artery; occurs in smooth muscle cell) [mutant phenotype: PMID 17098833]
- Cav1 acts causally upstream of or within vasoconstriction [mutant phenotype: PMID 17098833]
- Cav1 acts causally upstream of or within regulation of the force of heart contraction [mutant phenotype: PMID 16380094]
- Cav1 acts causally upstream of or within negative regulation of MAP kinase activity [mutant phenotype: PMID 12388746]
- Cav1 acts causally upstream of or within negative regulation of endothelial cell proliferation [mutant phenotype: PMID 11884617]
- Cav1 acts causally upstream of or within response to ischemia (occurs in brain) [mutant phenotype: PMID 17293479]
- Cav1 acts causally upstream of or within response to progesterone [sequence orthology: PMID 12388746]
- Cav1 acts causally upstream of or within vasculogenesis (occurs in leg blood vessel) [mutant phenotype: PMID 16601228]
- Cav1 acts causally upstream of or within calcium ion homeostasis [mutant phenotype: PMID 12651616]
- Cav1 has peptidase activator activity; input Mmp2; occurs in cardiac muscle cell; occurs in heart left ventricle [mutant phenotype: PMID 17349656]
- Cav1 has protein binding; input Rhoa [physical interaction: PMID 21829547]
- Cav1 has protein binding; input Trpc4 [physical interaction: PMID 17416589]
- Cav1 has protein binding; input Trpc1 [physical interaction: PMID 17416589]
- Cav1 has protein binding; input Nf1 [physical interaction: PMID 16405917]
- Cav1 has protein binding; input Stoml3 [physical interaction: PMID 12122055]
- Cav1 has protein binding; input Cdc42 [physical interaction: PMID 21828338]
Other statements:
- Cav1 (acts upstream of, negative effect lactation) [mutant phenotype: PMID 12388746]
- Cav1 (located in Golgi apparatus (part of liver)) [direct assay: PMID 10787428]
- Cav1 (located in acrosomal membrane (part of sperm)) [direct assay: PMID 11784086]
- Cav1 (located in caveola (part of endothelial cell; part of heart)) [direct assay: PMID 9008709]
- Cav1 (located in caveola (part of fibroblast)) [direct assay: PMID 11884617]
- Cav1 (located in caveola (part of fibroblast)) [direct assay: PMID 16513830]
- Cav1 (located in caveola (part of lung)) [direct assay: PMID 11884617]
- Cav1 (located in caveola (part of mammary gland)) [direct assay: PMID 12388746]
- Cav1 (located in caveola) [direct assay: PMID 18054955]
- Cav1 (located in cell cortex) [direct assay: PMID 10631317]
- Cav1 (located in cilium (part of sperm)) [direct assay: PMID 11784086]
- Cav1 (located in cytoplasmic vesicle) [sequence orthology: PMID 22792322]
- Cav1 (located in endoplasmic reticulum (part of liver)) [direct assay: PMID 10787428]
- Cav1 (located in membrane (part of brain)) [direct assay: PMID 10460238]
- Cav1 (located in membrane (part of sperm)) [direct assay: PMID 11784086]
- Cav1 (located in membrane raft (part of brain)) [direct assay: PMID 10197531]
- Cav1 (located in membrane raft (part of endothelial cell; part of heart)) [direct assay: PMID 12138167]
- Cav1 (located in membrane raft (part of fibroblast; part of liver)) [direct assay: PMID 10787428]
- Cav1 (located in membrane raft (part of lung; part of endothelial cell)) [direct assay: PMID 17416589]
- Cav1 (located in membrane raft (part of mammary gland)) [direct assay: PMID 12388746]
- Cav1 (located in membrane raft (part of sperm)) [direct assay: PMID 11784086]
- Cav1 (located in membrane raft) [direct assay: PMID 12927782]
- Cav1 (located in membrane) [direct assay: PMID 11316799]
- Cav1 (located in perinuclear region of cytoplasm) [direct assay: PMID 8552590]
- Cav1 (located in plasma membrane (part of cardiac muscle cell; part of left ventricle cardiac muscle)) [direct assay: PMID 17349656]
- Cav1 (located in plasma membrane (part of endocardial lining)) [direct assay: PMID 12138167]
- Cav1 (located in plasma membrane (part of fibroblast)) [direct assay: PMID 16603689]
- Cav1 (located in plasma membrane (part of heart; part of endothelial cell)) [direct assay: PMID 12138167]
- Cav1 (located in plasma membrane (part of liver)) [direct assay: PMID 10787428]
- Cav1 (located in plasma membrane (part of macrophage; part of peritoneal cavity)) [direct assay: PMID 16603689]
- Cav1 (located in plasma membrane (part of skeletal muscle myoblast; part of skeletal musculature)) [direct assay: PMID 14600260]
- Cav1 (located in plasma membrane (part of smooth muscle cell; part of small intestine smooth muscle)) [direct assay: PMID 16782699]
- Cav1 (located in plasma membrane) [direct assay: PMID 12832401]
- Cav1 (located in plasma membrane) [direct assay: PMID 8552590]
- Cav1 (part of caveolar macromolecular signaling complex) [direct assay: PMID 11884617]
- Cav1 (part of protein-containing complex (located in endothelial cell (part of lung))) [physical interaction: PMID 17416589]
- Cav1 (part of protein-containing complex) [sequence orthology: PMID 24013648]